Organism: Drosophila melanogaster

Components:
Ctr9 (UniProt Q7K0X3)
Atu (Another transcription unit protein, UniProt Q94546)
hyx (UniProt Q9VHI1)
atms (UniProt Q9VN55)
Rtf1 (RNA polymerase-associated protein Rtf1, UniProt Q9W261)

Evidence: biological system reconstruction evidence based on inference from background scientific knowledge used in manual assertion (ECO:0005547)
References: PMID 29078288, PMID 31110321

Complex: PAF1 complex
Complex Portal accession: CPX-2370
Also called: PAF1C complex; RNA polymerase-associated factor 1 complex

A multifunctional complex involved in many aspects of RNA polymerase II (Pol II, CPX-2625) transcriptional regulation, including transcriptional elongation, 3'-terminal end processing, and histone modification. Role in 3'-end formation of mRNAs, required for the recruitment of cleavage and polyadenylation factors CFT1 and PCF11 to RNA polymerase II.

Gene Ontology: Cdc73/Paf1 complex (GO:0016593); transcription elongation by RNA polymerase II promoter (GO:0006368); RNA polymerase II complex binding (GO:0000993); nucleus (GO:0005634)